Organism: Homo sapiens
Specific function: Zinc-efflux transporter which allocates the cytoplasmic zinc to the trans-Golgi network (TGN) as well as the vesicular compartment (By similarity).

Gene Ontology
Biological process: zinc ion transport; transmembrane transport
Cellular component: integral to membrane; Golgi membrane
Molecular function: cation transmembrane transporter activity

Protein: Zinc transporter 6 (gene SLC30A6, UniProt Q6NXT4, HMDBP12040, locus 2p22.3); also called ZnT-6, Solute carrier family 30 member 6